Kinetic measurements of one enzymatic reaction
Staphylococcus aureus: With NAD(+) or NADP(+) as acceptor (EC 1.5.1), cntM (A0A0H3JT80). Source: Staphylopine, pseudopaline, and yersinopine dehydrogenases: A structural and kinetic analysis of a new functional class of opine dehydrogenase (PMID 29618515).
  forward direction; rate law Michaelis-Menten; recombinant; 22 °C; concentration(unknown compound) 2e-06 M, kcat/Km(Pyruvate) 3000 ± 40 M^-1 s^-1, concentration(NADPH) 0.0004 M, concentration(Pyruvate) 0 to 0.008 M, kcat 0.85 ± 0.01 s^-1, Km(Pyruvate) 0.00028 ± 2e-06 M
Yersinia pestis: With NAD(+) or NADP(+) as acceptor (EC 1.5.1), y2835 (Q8CKU7). Source: Staphylopine, pseudopaline, and yersinopine dehydrogenases: A structural and kinetic analysis of a new functional class of opine dehydrogenase (PMID 29618515).
  forward direction; rate law Michaelis-Menten; recombinant; 22 °C; concentration(NADPH) 0.0006 M, Km(Pyruvate) 7.3e-05 ± 1e-06 M, kcat/Km(Pyruvate) 4200 ± 200 M^-1 s^-1, concentration(unknown compound) 2e-06 M, kcat 0.3 ± 0.01 s^-1, concentration(Pyruvate) 0 to 0.004 M
  forward direction; rate law Michaelis-Menten; recombinant; 22 °C; concentration(Pyruvate) 0.002 M, concentration(NADPH) 0.0006 M, concentration(unknown compound) 2e-06 M, kcat 0.38 ± 0.02 s^-1

Reaction: Pyruvate + H+ + NADPH + L-Histidine nicotianamine <-> H2O + NADP+ + Yersinopine (SABIO-RK)